Organism: Escherichia coli O17:K52:H18 (strain UMN026 / ExPEC)

Sub-pathway: pyridoxal 5'-phosphate from pyridoxal
Step 1 of 1: Pyridoxine/pyridoxal/pyridoxamine kinase, gene pdxK (ECUMN_2740), UniProt B7N609, EC 2.7.1.35
  pyridoxal + ATP = pyridoxal 5'-phosphate + ADP + H(+) [RHEA:10224]
  pyridoxine + ATP = pyridoxine 5'-phosphate + ADP + H(+) [RHEA:25108]
  pyridoxamine + ATP = pyridoxamine 5'-phosphate + ADP + H(+) [RHEA:25104]
  Cofactors: Mg(2+)
  Function: B6-vitamer kinase involved in the salvage pathway of pyridoxal 5'-phosphate (PLP). Catalyzes the phosphorylation of pyridoxine (PN), pyridoxal (PL), and pyridoxamine (PM), forming their respective 5'-phosphorylated esters, i.e. PNP, PLP and PMP.
  Evidence for the pathway: by sequence model

Sub-pathway: pyridoxamine 5'-phosphate from pyridoxamine
Step 1 of 1: Pyridoxine/pyridoxal/pyridoxamine kinase, gene pdxK (ECUMN_2740), UniProt B7N609, EC 2.7.1.35
  pyridoxal + ATP = pyridoxal 5'-phosphate + ADP + H(+) [RHEA:10224]
  pyridoxine + ATP = pyridoxine 5'-phosphate + ADP + H(+) [RHEA:25108]
  pyridoxamine + ATP = pyridoxamine 5'-phosphate + ADP + H(+) [RHEA:25104]
  Cofactors: Mg(2+)
  Function: B6-vitamer kinase involved in the salvage pathway of pyridoxal 5'-phosphate (PLP). Catalyzes the phosphorylation of pyridoxine (PN), pyridoxal (PL), and pyridoxamine (PM), forming their respective 5'-phosphorylated esters, i.e. PNP, PLP and PMP.
  Evidence for the pathway: by sequence model

Sub-pathway: pyridoxal 5'-phosphate from pyridoxamine 5'-phosphate
Step 1 of 1: Pyridoxine/pyridoxamine 5'-phosphate oxidase, gene pdxH (ECUMN_1929), UniProt B7NB92, EC 1.4.3.5
  pyridoxamine 5'-phosphate + O2 + H2O = pyridoxal 5'-phosphate + H2O2 + NH4(+) [RHEA:15817]
  pyridoxine 5'-phosphate + O2 = pyridoxal 5'-phosphate + H2O2 [RHEA:15149]
  Cofactors: FMN
  Evidence for the pathway: by sequence model

Sub-pathway: pyridoxine 5'-phosphate from pyridoxine
Step 1 of 1: Pyridoxine/pyridoxal/pyridoxamine kinase, gene pdxK (ECUMN_2740), UniProt B7N609, EC 2.7.1.35
  pyridoxal + ATP = pyridoxal 5'-phosphate + ADP + H(+) [RHEA:10224]
  pyridoxine + ATP = pyridoxine 5'-phosphate + ADP + H(+) [RHEA:25108]
  pyridoxamine + ATP = pyridoxamine 5'-phosphate + ADP + H(+) [RHEA:25104]
  Cofactors: Mg(2+)
  Evidence for the pathway: by sequence model

Sub-pathway: pyridoxal 5'-phosphate from pyridoxine 5'-phosphate
Step 1 of 1: Pyridoxine/pyridoxamine 5'-phosphate oxidase, gene pdxH (ECUMN_1929), UniProt B7NB92, EC 1.4.3.5
  pyridoxamine 5'-phosphate + O2 + H2O = pyridoxal 5'-phosphate + H2O2 + NH4(+) [RHEA:15817]
  pyridoxine 5'-phosphate + O2 = pyridoxal 5'-phosphate + H2O2 [RHEA:15149]
  Cofactors: FMN
  Function: Catalyzes the oxidation of either pyridoxine 5'-phosphate (PNP) or pyridoxamine 5'-phosphate (PMP) into pyridoxal 5'-phosphate (PLP).
  Evidence for the pathway: by sequence model

Pathway: pyridoxal 5'-phosphate salvage (cofactor metabolism) in Escherichia coli O17:K52:H18 (strain UMN026 / ExPEC).
